Organism: Blochmanniella pennsylvanica (strain BPEN)

Sub-pathway: isopentenyl diphosphate from 1-deoxy-D-xylulose 5-phosphate
Step 1 of 6: 1-deoxy-D-xylulose 5-phosphate reductoisomerase, gene dxr (BPEN_283), UniProt Q493C8, EC 1.1.1.267
  1-deoxy-D-xylulose 5-phosphate + NADPH + H(+) => 2-C-methyl-D-erythritol 4-phosphate + NADP(+) [RHEA:13717]
  Cofactors: Mg(2+), Mn(2+)
  Function: Catalyzes the NADPH-dependent rearrangement and reduction of 1-deoxy-D-xylulose-5-phosphate (DXP) to 2-C-methyl-D-erythritol 4-phosphate (MEP).
  Evidence for the pathway: by sequence model
Step 2 of 6: 2-C-methyl-D-erythritol 4-phosphate cytidylyltransferase, gene ispD (BPEN_171), UniProt Q494E8, EC 2.7.7.60
  2-C-methyl-D-erythritol 4-phosphate + CTP + H(+) = 4-CDP-2-C-methyl-D-erythritol + diphosphate [RHEA:13429]
  Evidence for the pathway: by sequence model
Step 3 of 6: 4-diphosphocytidyl-2-C-methyl-D-erythritol kinase, gene ispE (BPEN_357), UniProt Q492W0, EC 2.7.1.148
  4-CDP-2-C-methyl-D-erythritol + ATP = 4-CDP-2-C-methyl-D-erythritol 2-phosphate + ADP + H(+) [RHEA:18437]
  Evidence for the pathway: by sequence model
Step 4 of 6: 2-C-methyl-D-erythritol 2,4-cyclodiphosphate synthase, gene ispF (BPEN_172), UniProt Q493M8, EC 4.6.1.12
  4-CDP-2-C-methyl-D-erythritol 2-phosphate = 2-C-methyl-D-erythritol 2,4-cyclic diphosphate + CMP [RHEA:23864]
  Cofactors: a divalent metal cation
  Evidence for the pathway: by sequence model
Step 5 of 6: 4-hydroxy-3-methylbut-2-en-1-yl diphosphate synthase (flavodoxin), gene ispG (BPEN_551), UniProt Q492E0, EC 1.17.7.3
  (2E)-4-hydroxy-3-methylbut-2-enyl diphosphate + oxidized [flavodoxin] + H2O + 2 H(+) = 2-C-methyl-D-erythritol 2,4-cyclic diphosphate + reduced [flavodoxin] [RHEA:43604]
  Cofactors: [4Fe-4S] cluster
  Function: Converts 2C-methyl-D-erythritol 2,4-cyclodiphosphate (ME-2,4cPP) into 1-hydroxy-2-methyl-2-(E)-butenyl 4-diphosphate.
  Evidence for the pathway: by sequence model
Step 6 of 6: 4-hydroxy-3-methylbut-2-enyl diphosphate reductase, gene ispH (BPEN_124), UniProt Q493S1, EC 1.17.7.4
  isopentenyl diphosphate + 2 oxidized [2Fe-2S]-[ferredoxin] + H2O = (2E)-4-hydroxy-3-methylbut-2-enyl diphosphate + 2 reduced [2Fe-2S]-[ferredoxin] + 2 H(+) [RHEA:24488]
  dimethylallyl diphosphate + 2 oxidized [2Fe-2S]-[ferredoxin] + H2O = (2E)-4-hydroxy-3-methylbut-2-enyl diphosphate + 2 reduced [2Fe-2S]-[ferredoxin] + 2 H(+) [RHEA:24825]
  Cofactors: [4Fe-4S] cluster
  Function: Catalyzes the conversion of 1-hydroxy-2-methyl-2-(E)-butenyl 4-diphosphate (HMBPP) into a mixture of isopentenyl diphosphate (IPP) and dimethylallyl diphosphate (DMAPP). Acts in the terminal step of the DOXP/MEP pathway for isoprenoid precursor biosynthesis.
  Evidence for the pathway: by sequence model

Pathway: isopentenyl diphosphate biosynthesis via DXP pathway (isoprenoid biosynthesis) in Blochmanniella pennsylvanica (strain BPEN).
